MNXR169138: reaction in the MetaNetX namespace

Reaction: 4-(hydroxylamino)-N,N-dimethylaniline + an aldehyde = N,N-dimethyl-4-nitrosoaniline + a primary alcohol
Not balanced or not checked.
Compounds:
- 4-(hydroxylamino)-N,N-dimethylaniline (MNXM2616; chebi:59991), C8H12N2O, charge 0, SMILES CN(C)C1=CC=C(NO)C=C1
- an aldehyde (MNXM277; chebi:17478), CHO*, charge 0, SMILES [*]C=O
- N,N-dimethyl-4-nitrosoaniline (MNXM2697; chebi:59990), C8H10N2O, charge 0, SMILES CN(C)C1=CC=C(N=O)C=C1
- a primary alcohol (MNXM730353; chebi:15734), CH3O*, charge 0, SMILES [*]CO

The same reaction in each source database:
- Rhea 48076: N,N-dimethyl-4-nitrosoaniline + a primary alcohol = 4-(hydroxylamino)-N,N-dimethylaniline + an aldehyde
